# Z-Z:*+*-O0+O1a:C1b-C1b
KEGG reaction class RC01976 (atom-type changes at the reaction centre, the different atoms and the matched atoms)

## Substrate-product pairs
  L-Selenocysteine / Selenocysteine seleninic acid

## Reactions
  L-Selenocysteine <=> Selenocysteine seleninic acid (R04933)
